One subsystem of iRM23NL: Genome-scale metabolic model of Rothia mucilaginosa DSM20746 (BioModels MODEL2310240001), a genome-scale metabolic model of Rothia mucilaginosa ATCC 25296: 2 reactions and 1 gene.

reaction | equation | compartment | EC | gene rule | PMID
Valine transaminase | 2-Oxoglutarate + L-Valine <-> 3-Methyl-2-oxobutanoate + L-Glutamate | cytosol | 2.6.1.42, 2.6.1.6 | ROTMU0001_RS00040 | -
Leucine transaminase | 2-Oxoglutarate + L-Leucine <-> 4-Methyl-2-oxopentanoate + L-Glutamate | cytosol | 2.6.1.42, 2.6.1.6, 2.6.1.67 | ROTMU0001_RS00040 | -

Subsystem: Glucosinolate biosynthesis